A KEGG module

## Reaction steps
1) UDP-glucose => UDP-glucuronate. UDP-glucose + H2O + 2 NAD+ <=> UDP-glucuronate + 2 NADH + 2 H+ (R00286, EC 1.1.1.22); catalysed by UDPglucose 6-dehydrogenase (UGDH, ugd, K00012). Genes: human UGDH; Arabidopsis UGD1, AT3G01010, UGD2, UGD3, UDG4; E. coli ugd.
2) UDP-glucuronate => UDP-D-galacturonate. UDP-glucuronate <=> UDP-D-galacturonate (R01385, EC 5.1.3.6); catalysed by UDP-glucuronate 4-epimerase (GAE, cap1J, K08679). Genes: Arabidopsis GAE2, GAE4, GAE6, GAE3, GAE5, GAE1.

## Required orthologs, block by block
1) UDPglucose 6-dehydrogenase (UGDH, ugd, K00012)
2) UDP-glucuronate 4-epimerase (GAE, cap1J, K08679)

## Logical definition
K00012 K08679

## Organisms with the complete set
- 3695 genomes: Bacteria 3422, Plants 180, Other 48, Archaea 17, Protists 13, Fungi 10, Animals 5
- Including Arabidopsis thaliana (thale cress)

This module is UDP-GlcA/GalA biosynthesis, UDP-Glc => UDP-GlcA => UDP-GalA.
KEGG module M00999
Class: Pathway modules > Glycan metabolism > Nucleotide sugar biosynthesis

## Pathways
- Ascorbate and aldarate metabolism (map00053)
- Amino sugar and nucleotide sugar metabolism (map00520)
- Metabolic pathways (map01100)
- Biosynthesis of nucleotide sugars (map01250)

## References
- Broach B et al. Biosynthesis of UDP-glucuronic acid and UDP-galacturonic acid in Bacillus cereus subsp. cytotoxis NVH 391-98. FEBS J 279:100-12 (2012) doi:10.1111/j.1742-4658.2011.08402.x
